L-isoleucine biosynthesis in Methanothermobacter thermautotrophicus (strain ATCC 29096 / DSM 1053 / JCM 10044 / NBRC 100330 / Delta H) (Methanobacterium thermoautotrophicum)

Class: Amino-acid biosynthesis

Sub-pathway: 2-oxobutanoate from pyruvate
Step 1 of 3: Putative (R)-citramalate synthase CimA, gene cimA (MTH_723), UniProt O26819, EC 2.3.3.21
  pyruvate + acetyl-CoA + H2O = (3R)-citramalate + CoA + H(+) [RHEA:19045]
  Evidence for the pathway: by sequence model

Sub-pathway: L-isoleucine from 2-oxobutanoate
Step 1 of 4: Probable acetolactate synthase small subunit, gene ilvH (MTH_1443), UniProt O27492, EC 2.2.1.6
  2 pyruvate + H(+) = (2S)-2-acetolactate + CO2 [RHEA:25249]
Step 2 of 4: Ketol-acid reductoisomerase (NADP(+)), gene ilvC (MTH_1442), UniProt O27491, EC 1.1.1.86
  (2R)-2,3-dihydroxy-3-methylbutanoate + NADP(+) = (2S)-2-acetolactate + NADPH + H(+) [RHEA:22068]
  (2R,3R)-2,3-dihydroxy-3-methylpentanoate + NADP(+) = (S)-2-ethyl-2-hydroxy-3-oxobutanoate + NADPH + H(+) [RHEA:13493]
  Cofactors: Mg(2+)
  Evidence for the pathway: by sequence model
Step 3 of 4: Dihydroxy-acid dehydratase, gene ilvD (MTH_1449), UniProt O27498, EC 4.2.1.9
  (2R)-2,3-dihydroxy-3-methylbutanoate => 3-methyl-2-oxobutanoate + H2O [RHEA:24809]
  (2R,3R)-2,3-dihydroxy-3-methylpentanoate => (S)-3-methyl-2-oxopentanoate + H2O [RHEA:27694]
  Cofactors: [2Fe-2S] cluster, Mg(2+)
  Function: Functions in the biosynthesis of branched-chain amino acids. Catalyzes the dehydration of (2R,3R)-2,3-dihydroxy-3-methylpentanoate (2,3-dihydroxy-3-methylvalerate) into 2-oxo-3-methylpentanoate (2-oxo-3-methylvalerate) and of (2R)-2,3-dihydroxy-3-methylbutanoate (2,3-dihydroxyisovalerate) into 2-oxo-3-methylbutanoate (2-oxoisovalerate), the penultimate precursor to L-isoleucine and L-valine, respectively.
  Evidence for the pathway: by sequence model
Step 4 of 4: Putative branched-chain-amino-acid aminotransferase, gene ilvE (MTH_1430), UniProt O27481, EC 2.6.1.42
  L-leucine + 2-oxoglutarate = 4-methyl-2-oxopentanoate + L-glutamate [RHEA:18321]
  L-isoleucine + 2-oxoglutarate = (S)-3-methyl-2-oxopentanoate + L-glutamate [RHEA:24801]
  L-valine + 2-oxoglutarate = 3-methyl-2-oxobutanoate + L-glutamate [RHEA:24813]
  Cofactors: pyridoxal 5'-phosphate
  Function: Acts on leucine, isoleucine and valine.
